A KEGG ortholog group

## Pathways
Complement and coagulation cascades (map04610)
Staphylococcus aureus infection (map05150)
Coronavirus disease - COVID-19 (map05171)

## Diseases
3MC syndrome (H01887)

## Functional classification
KEGG Orthology (KO) > Brite Hierarchies > Protein families: metabolism > Peptidases and inhibitors
Peptidases and inhibitors > Serine peptidases > Family S1: chymotrypsin family

The ortholog described above: mannan-binding lectin serine protease 1
KEGG ortholog K03992
Symbol: MASP1
EC: 3.4.21.-

## Genes in model organisms
Homo sapiens (human): MASP1
Mus musculus (house mouse): Masp1
Rattus norvegicus (rat): Masp1
Danio rerio (zebrafish): masp1

## References
Moller-Kristensen M et al. Cooperation between MASP-1 and MASP-2 in the generation of C3 convertase through the MBL pathway. Int Immunol 19:141-9 (2007) doi:10.1093/intimm/dxl131
Takada F et al. A new member of the C1s family of complement proteins found in a bactericidal factor, Ra-reactive factor, in human serum. Biochem Biophys Res Commun 196:1003-9 (1993) PMID:8240317
